MT-ND4: pathway-derived functional interactions
Reactome functional interaction network. Organism: Homo sapiens.

MT-ND4 is acted on by [activation] COQ10A, COQ10B, DMAC1, DMAC2.
MT-ND4 is functionally linked, without direction, to [same complex, shared input] ACAD9, COA1, ECSIT, MT-ND1, MT-ND2, MT-ND3, MT-ND5, MT-ND6, NDUFA1, NDUFA10, NDUFA11, NDUFA12, NDUFA13, NDUFA2, NDUFA3, NDUFA5, NDUFA6, NDUFA7, NDUFA8, NDUFA9, NDUFAB1, NDUFAF1, NDUFAF2, NDUFAF3, NDUFAF4, NDUFAF5, NDUFAF6, NDUFAF7, NDUFB1, NDUFB10, NDUFB11, NDUFB2, NDUFB3, NDUFB4, NDUFB5, NDUFB6, NDUFB7, NDUFB8, NDUFB9, NDUFC1, NDUFC2, NDUFS1, NDUFS2, NDUFS3, NDUFS4, NDUFS5, NDUFS6, NDUFS7, NDUFS8, NDUFV1, NDUFV2, NDUFV3, TIMMDC1, TMEM126B, TMEM186.